Left side:
- (2E,6E,10E)-geranylgeranyl phosphate [(2E,6E,10E)-geranylgeranyl phosphate(2−)]: CHEBI:144936; formula C20H33O4P, charge -2; SMILES CC(C)=CCC/C(C)=C/CC/C(C)=C/CC/C(C)=C/COP(=O)([O-])[O-]
- H2O [water]: CHEBI:15377; formula H2O, charge 0; SMILES O
Right side:
- (2E,6E,10E)-geranylgeraniol [(E,E,E)-geranylgeraniol]: CHEBI:46762; formula C20H34O, charge 0; SMILES CC(C)=CCC/C(C)=C/CC/C(C)=C/CC/C(C)=C/CO
- phosphate [hydrogenphosphate]: CHEBI:43474; formula HO4P, charge -2; SMILES O=P([O-])([O-])O
Reaction SMILES (left to right): CC(C)=CCC/C(C)=C/CC/C(C)=C/CC/C(C)=C/COP(=O)([O-])[O-].[H]O[H]>>CC(C)=CCC/C(C)=C/CC/C(C)=C/CC/C(C)=C/CO.O=P([O-])([O-])O
Status: approved, chemically balanced.

Enzymes curated in Swiss-Prot (5 proteins, 5 organisms):
- Bos taurus (Bovine): PLPP6, Polyisoprenoid diphosphate/phosphate phosphohydrolase PLPP6 (Q58DI5; physiological direction left-to-right; by similarity)
- Danio rerio (Zebrafish) (Brachydanio rerio): plpp6, Polyisoprenoid diphosphate/phosphate phosphohydrolase PLPP6 (Q5TZ07; physiological direction left-to-right; by similarity)
- Homo sapiens (Human): PLPP6, Polyisoprenoid diphosphate/phosphate phosphohydrolase PLPP6 (Q8IY26; physiological direction left-to-right; curator inference; PMID:20110354)
- Mus musculus (Mouse): Plpp6, Polyisoprenoid diphosphate/phosphate phosphohydrolase PLPP6 (Q9D4F2; physiological direction left-to-right; by similarity)
- Rattus norvegicus (Rat): Plpp6, Polyisoprenoid diphosphate/phosphate phosphohydrolase PLPP6 (Q66H88; physiological direction left-to-right; by similarity)

Literature: PMID:20110354

These participants make up RHEA:68016: (2E,6E,10E)-geranylgeranyl phosphate + H2O = (2E,6E,10E)-geranylgeraniol + phosphate
